Ligand: DPEP2
Organism: Homo sapiens
Protein name: Dipeptidase 2

Receptors in cell-cell communication lists:
CYSLTR1 (Cysteinyl leukotriene receptor 1): listed by OmniPath ligrecextra; PMID 33753496
CYSLTR2 (Cysteinyl leukotriene receptor 2): listed by OmniPath ligrecextra; PMID 33753496